MNXR179430: RXN-2581

Reaction: trans-4-coumaroylshikimate (MNXM2787) + O2 (MNXM735438) + NADPH (MNXM738702) = 5-O-[(E)-caffeoyl]-shikimate (MNXM4499) + NADP(+) (MNXM5)
Not balanced or not checked.
Compounds:
- trans-4-coumaroylshikimate (MNXM2787; chebi:57768), C16H15O7, charge -1, SMILES O=C(/C=C/C1=CC=C(O)C=C1)O[C@@H]1CC(C(=O)[O-])=C[C@@H](O)[C@H]1O
- O2 (MNXM735438; chebi:15379), O2, charge 0, SMILES O=O
- NADPH (MNXM738702; chebi:57783), C21H26N7O17P3, charge -4, SMILES NC(=O)C1=CN([C@@H]2O[C@H](COP(=O)([O-])OP(=O)([O-])OC[C@H]3O[C@@H](N4C=NC5=C4N=CN=C5N)[C@H](OP(=O)([O-])[O-])[C@@H]3O)[C@@H](O)[C@H]2O)C=CC1
- 5-O-[(E)-caffeoyl]-shikimate (MNXM4499; chebi:91005), C16H15O8, charge -1, SMILES O=C(/C=C/C1=CC=C(O)C(O)=C1)O[C@@H]1CC(C(=O)[O-])=C[C@@H](O)[C@H]1O
- NADP(+) (MNXM5; chebi:58349), C21H25N7O17P3, charge -3, SMILES NC(=O)C1=CC=C[N+]([C@@H]2O[C@H](COP(=O)([O-])OP(=O)([O-])OC[C@H]3O[C@@H](N4C=NC5=C4N=CN=C5N)[C@H](OP(=O)([O-])[O-])[C@@H]3O)[C@@H](O)[C@H]2O)=C1

The same reaction in each source database:
- ModelSEED rxn30808 (RXN-2581; reac_706): NADPH + O2 + 4-Coumaroylshikimate = NADP + 5-O-Caffeoylshikimic acid
